Organism: Shewanella loihica (strain ATCC BAA-1088 / PV-4)

Sub-pathway: lipid IV(A) from (3R)-3-hydroxytetradecanoyl-[acyl-carrier-protein] and UDP-N-acetyl-alpha-D-glucosamine
Step 2 of 6: UDP-3-O-acyl-N-acetylglucosamine deacetylase, gene lpxC (Shew_3448), UniProt A3QIL6, EC 3.5.1.108
  a UDP-3-O-[(3R)-3-hydroxyacyl]-N-acetyl-alpha-D-glucosamine + H2O = a UDP-3-O-[(3R)-3-hydroxyacyl]-alpha-D-glucosamine + acetate [RHEA:67816]
  Cofactors: Zn(2+)
  Function: Catalyzes the hydrolysis of UDP-3-O-myristoyl-N-acetylglucosamine to form UDP-3-O-myristoylglucosamine and acetate, the committed step in lipid A biosynthesis.
  Evidence for the pathway: by sequence model
Step 4 of 6: UDP-2,3-diacylglucosamine hydrolase, gene lpxH (Shew_2513), UniProt A3QFY1, EC 3.6.1.54
  UDP-2-N,3-O-bis[(3R)-3-hydroxytetradecanoyl]-alpha-D-glucosamine + H2O = 2-N,3-O-bis[(3R)-3-hydroxytetradecanoyl]-alpha-D-glucosaminyl 1-phosphate + UMP + 2 H(+) [RHEA:25213]
  Cofactors: Mn(2+)
  Location: Cell inner membrane; Peripheral membrane protein; Cytoplasmic side
  Evidence for the pathway: by sequence model
Step 6 of 6: Tetraacyldisaccharide 4'-kinase, gene lpxK (Shew_1639), UniProt A3QDF8, EC 2.7.1.130
  a lipid A disaccharide + ATP = a lipid IVA + ADP + H(+) [RHEA:67840]
  Evidence for the pathway: by sequence model

Pathway: lipid IV(A) biosynthesis (glycolipid biosynthesis) in Shewanella loihica (strain ATCC BAA-1088 / PV-4).
